Reaction: dimethyl sulfoxide [side 1] = dimethyl sulfoxide [side 2]
Mass and charge balanced. Transport between compartments.
Compounds:
- dimethyl sulfoxide (MNXM745; chebi:28262), C2H6OS, charge 0, SMILES CS(C)=O

The same reaction in each source database:
- BiGG: Dimethyl sulfoxide [periplasm] = Dimethyl sulfoxide [extracellular]
- BiGG: Dimethyl sulfoxide [cytosol] = Dimethyl sulfoxide [periplasm]
- BiGG: Dimethyl sulfoxide [model boundary] = Dimethyl sulfoxide [extracellular]
- MetaCyc: dimethyl sulfoxide [outside] <=> dimethyl sulfoxide [inside]
- Rhea: dimethyl sulfoxide(in) = dimethyl sulfoxide(out)
- ModelSEED: DMSO [inside] = DMSO [outside]
- ModelSEED: DMSO [outside] = DMSO [inside]
- VMH: Dimethyl sulfoxide [extracellular] => Dimethyl sulfoxide [periplasm]

Names: Dimethyl sulfoxide transport via diffusion (extracellular to periplasm); Dimethyl sulfoxide transport via diffusion (periplasm); Dimethyl sulfoxide exchange; dimethyl sulfoxide diffusion; DMSOtex; Dimethyl sulfoxide transport via diffusion; TRANS-RXN0-273.cp

Source identifiers: BiGG DMSOtex, BiGG DMSOtpp, BiGG EX_dmso_e, MetaCyc TRANS-RXN0-273, Rhea 29699, ModelSEED rxn08358, ModelSEED rxn29142, VMH DMSOtex
MetaNetX MNXR97533
